myo1cb (ZFIN:ZDB-GENE-090429-3)
GO-CAM causal activity model. Organism: Danio rerio.

Annotated activities:
- myo1cb acts causally upstream of or within glomerulus development [mutant phenotype: PMID 23715127]